Glucose metabolic pathway and its key inhibitors
The Landscape of Cancer Metabolism as a Therapeutic Target. Kenji Ohshima, et al. Pathol Int. 2025 Jun 24;75(8). PMC12379188, F8

The glucose metabolic pathway and its key inhibitors. Therapeutic strategies targeting the isoforms of several glycolytic proteins, which are upregulated in cancer, are under investigation. BAY‐876 is a highly potent and selective inhibitor of GLUT1. ENO1, located on chromosome 1p36, is deleted in approximately 5% of glioblastoma patients, with ENO2 compensating for its loss. POMHEX, a small‐molecule ENO2 inhibitor, selectively suppresses the growth and tumorigenic potential of ENO1‐deleted glioblastoma cells
